Reaction: 2 1,2-Diacyl-3-beta-D-galactosyl-sn-glycerol <-> Diacylglycerol + Digalactosyl-diacylglycerol (SABIO-RK)